CARHSP1 (Homo sapiens): relations recorded in PhosphoSitePlus

CARHSP1 has its phosphorylation controlled by AKT1 [PMID 15302935, 15910284, 16083285, 16674116, 16964243, 18088087 and 46 more]; CDK1 [PMID 18234856, 20068231, 22115753, 22424773, 23749302, 24719451 and 4 more]; DYRK2 [PMID 15910284, 16674116, 16964243, 17287340, 18088087, 18187866 and 59 more]; RPS6KA1 [PMID 15302935, 15910284, 16083285, 16674116, 16964243, 18088087 and 46 more]; SGK1 [PMID 15302935, 15910284, 16083285, 16674116, 16964243, 18088087 and 46 more].